# Niaprazine (INN)
KEGG drug D07333
Also called: Nopron (TN)

[Properties]
- Formula: C20H25FN4O
- Exact mass: 356.2012
- Mol weight: 356.44

[Efficacy]
- Sedative-hypnotic

[Interactions]
- DDI search

[Classification]
- Anatomical Therapeutic Chemical (ATC) classification > N NERVOUS SYSTEM > N05 PSYCHOLEPTICS > N05C HYPNOTICS AND SEDATIVES > N05CM Other hypnotics and sedatives > N05CM16 Niaprazine

[Comment]
- Treatment of occasional insomnia child
- ATC code: N05CM16

[Cross-references]
- CAS: 27367-90-4
- PubChem: 51091670
- LigandBox: D07333
- NIKKAJI: J10.716F
